MNXR196354: GTP 7,8-8,9-dihydrolase (cyclizing, formate-releasing, diphosphate-releasing)

Reaction: GTP (MNXM1103553) + H2O (WATER) = diphosphate (MNXM11) + 7,8-dihydroneopterin 2',3'-cyclic phosphate (MNXM1369076) + H(+) (MNXM1) + formate (MNXM39)
Mass and charge balanced.
Compounds:
- GTP (MNXM1103553; chebi:37565), C10H12N5O14P3, charge -4, SMILES NC1=NC2=C(N=CN2[C@@H]2O[C@H](COP(=O)([O-])OP(=O)([O-])OP(=O)([O-])[O-])[C@@H](O)[C@H]2O)C(=O)N1
- H2O (WATER; mnx:WATER), H2O, charge 0, SMILES [H]O[H]
- diphosphate (MNXM11; chebi:33019), HO7P2, charge -3, SMILES [H]OP(=O)([O-])OP(=O)([O-])[O-]
- 7,8-dihydroneopterin 2',3'-cyclic phosphate (MNXM1369076; chebi:58854), C9H11N5O6P, charge -1, SMILES NC1=NC2=C(N=C([C@H](O)[C@H]3COP(=O)([O-])O3)CN2)C(=O)N1
- H(+) (MNXM1; mnx:PROTON), H, charge 1, SMILES [H+]
- formate (MNXM39; chebi:15740), CHO2, charge -1, SMILES [H]C(=O)[O-]
EC numbers: 3.5.4.39 (GTP cyclohydrolase IV)

The same reaction in each source database:
- KEGG R10348 (GTP 7,8-8,9-dihydrolase (cyclizing, formate-releasing, diphosphate-releasing)): GTP + H2O <=> 7,8-Dihydroneopterin 2',3'-cyclic phosphate + Formate + Diphosphate
- MetaCyc RXN-10063: GTP + H2O => 7,8-dihydroneopterin 2',3'-cyclic phosphate + formate + diphosphate + H+
- Rhea 25860: GTP + H2O = 7,8-dihydroneopterin 2',3'-cyclic phosphate + formate + diphosphate + H(+)
